Pathway figure: FUS‐enabled neuromodulation
Paper: Advancing Versatile Ferroelectric Materials Toward Biomedical Applications. Wenjun Wang, et al. Adv Sci (Weinh). 2020 Jan;8(1):2003074. PMC7788502, F15

Caption: FUS‐enabled neuromodulation. a) FUS is constructed from concaved PZT ceramic array. b) A schematic of precision organ‐based neuromodulation in which the innervation points of known axonal populations are targeted for stimulation using pulsed FUS. Targets investigated herein include innervation points within the spleen and sensory terminals within the liver. FUS stimulation is shown to reduce cytokine response to endotoxin via activating the cholinergic anti‐inflammatory pathway (upper) and the hepatic FUS stimulation is shown to modulate pathways that regulate blood glucose (below). Reproduced with permission.[] Copyright 2019, Springer Nature.
